Organism: Homo sapiens

Complexes listed under this subunit:
- [this subunit] x4 [PDB; PDB:3eap]

Subunit: ARHGAP11A